Organism: Synechococcus sp. (strain CC9902)

Member: Glycogen synthase, gene glgA (Syncc9902_1331), UniProt Q3AVF9, EC 2.4.1.21
  [(1->4)-alpha-D-glucosyl](n) + ADP-alpha-D-glucose = [(1->4)-alpha-D-glucosyl](n+1) + ADP + H(+) [RHEA:18189]
  Evidence for the pathway: by sequence model
Member: 1,4-alpha-glucan branching enzyme GlgB, gene glgB (Syncc9902_0919), UniProt Q3AYE2, EC 2.4.1.18
  Transfers a segment of a (1->4)-alpha-D-glucan chain to a primary hydroxy group in a similar glucan chain.
  Function: Catalyzes the formation of the alpha-1,6-glucosidic linkages in glycogen by scission of a 1,4-alpha-linked oligosaccharide from growing alpha-1,4-glucan chains and the subsequent attachment of the oligosaccharide to the alpha-1,6 position.
  Evidence for the pathway: by sequence model

Pathway: glycogen biosynthesis (glycan biosynthesis) in Synechococcus sp. (strain CC9902).
